Pathway figure: SENP7L levels dictate BCa cells’ choice between senescence and EMT
Paper: Differential expression of SUMO-specific protease 7 variants regulates epithelial–mesenchymal transition. Tasneem Bawa-Khalfe, et al. Proc Natl Acad Sci U S A. 2012 Oct 23;109(43):17466-17471. PMC3491469, F7

Caption: SENP7L levels dictate BCa cells’ choice between senescence and EMT. Onset of cancer in breast epithelia decreases the SENP7S splice variant and increases SENP7L, which expresses an HP1α-interaction motif. Loss of SENP7L-HP1α interaction causes HP1α hyper-SUMOylation, an enrichment of HP1α at E2F-responsive and mesenchymal gene promoters, silences transcription of these genes, and elicits cellular senescence. Induction of SENP7L maintains hypo-SUMOylated HP1α, which relieves HP1α-mediated repression of proliferation-promoting E2F-responsive genes as well as mesenchymal genes. SENP7L decreases epithelial gene expression via an unidentified HP1α-independent pathway (dashed line), and concurrently with the HP1α-dependent pathway promotes dedifferentiation.
